Reaction catalysed:
- L-seryl-[protein] + ATP = O-phospho-L-seryl-[protein] + ADP + H(+)
- L-threonyl-[protein] + ATP = O-phospho-L-threonyl-[protein] + ADP + H(+)
Rhea reactions: L-seryl-[protein] + ATP = O-phospho-L-seryl-[protein] + ADP + H(+) (RHEA:17989); L-threonyl-[protein] + ATP = O-phospho-L-threonyl-[protein] + ADP + H(+) (RHEA:46608)
Cofactors recorded on its proteins: Mg(2+) (3)

Swiss-Prot proteins (3 in 3 organisms):
- Homo sapiens (Human): NEK9 (Q8TD19)
- Mus musculus (Mouse): Nek9 (Q8K1R7)
- Xenopus laevis (African clawed frog): nek9 (Q7ZZC8)

This is EC 2.7.11.38, NEK9 subfamily protein kinase.
Class: Transferases (EC 2.-.-.-) > Transferring phosphorus-containing groups (EC 2.7.-.-) > Protein-serine/threonine kinases (EC 2.7.11.-)
Comments:
- This enzyme is found in animals and choanoflagellates, although it has been lost in arthropods and nematodes. It is implicated in centrosome separation and cilium formation.
- In peptide arrays, the enzyme prefers to phosphorylate Ser, with acidic residues at -2 and -4/-5, similar to that of the NEK6 protein kinase subfamily. NEK9 can autophosphorylate.
- Substrates in humans include the microtubule-associated protein kinases NEK6/7, the microtubule-associated protein spindle assembly protein TPX2, the gamma-tubulin associated protein NEDD1, which is required for mitotic spindle assembly and function and the LC3B protein, which is involved in autophagy substrate selection and autophagosome biogenesis.
